unga (ZFIN:ZDB-GENE-040426-900)
Organism: Danio rerio
Type: Gene Ontology causal activity model

Annotated activities:
- unga has G/U mismatch-specific uracil-DNA glycosylase activity [direct assay: PMID 24739389]
- unga has histone H3K27 methyltransferase activity [direct assay: PMID 24739389]
- unga acts causally upstream of or within positive regulation of DNA-templated transcription [direct assay: PMID 24739389]
- unga acts causally upstream of or within negative regulation of heterochromatin formation [mutant phenotype: PMID 24739389]